Relations of Homo sapiens SPACA4 in Comparative Toxicogenomics Database, through Pathway Commons

SPACA4 is affected by 17beta-estradiol [PMID 23019147]; aristolochic acid A [PMID 33212167]; atrazine [PMID 22378314]; cisplatin [PMID 27392435]; valproic acid [PMID 29154799].